VARS2 (valyl-tRNA synthetase 2, mitochondrial (putative))
Signalling relations curated in SPIKE. Organism: Homo sapiens.

Interacts with: TRAF6 (IP) [PMID 17353931]; EPB41 (IP) [PMID 17353931]; TFE3 (IP) [PMID 17353931]; EEF1A2 (IP) [PMID 17353931]